EC 4.1.1.22: histidine decarboxylase (BRENDA) (part 2 of 5)
Reaction: L-histidine = histamine + CO2

Protein in Rattus norvegicus: studied in [Aures 1971, Tran 1981, Savany 1982a, Taguchi 1984, Toledo 1988, Chudomelka 1990, Skratt 1994, Colucci 2001, Rodriguez-Caso 2003a, Rodriguez-Caso 2003b, Yamakami 2000, Fleming 2003, Zhao 2003, Dartsch 1999, Fleming 2004a, Fleming 2004b, Tippens 2004, Zhao 2004, Das 2008, Biran 2008, Fu 2008, Grandi 2008, Moya-Garcia 2008, Davenas 2008, Fukui 2008]; studied in [Dev 2008, Otani 2008, Quagliotto 2008, Moya-Garcia 2011, Krusong 2011, Fennell 2014, Ruiz-Perez 2012]; 3 enzyme forms: 1, 2, and 3 [Savany 1982b]; Hdc (P16453) [Okigami 2006, Hoffman 2016]
Natural substrates and products in Rattus norvegicus: L-histidine -> histamine + CO2 [Colucci 2001, Rodriguez-Caso 2003b, Yamakami 2000, Fleming 2003, Zhao 2003, Dartsch 1999, Okigami 2006, Hoffman 2016]; L-histidin -> histamine + CO2 [Rodriguez-Caso 2003a]; HDC is the key enzyme for histamine biosynthesis [Otani 2008]
Substrates and products in Rattus norvegicus: L-His -> Histamine + CO2 [Aures 1971, Tran 1981, Savany 1982b, Taguchi 1984, Toledo 1988, Chudomelka 1990, Skratt 1994]; L-His -> Histamine + CO2 (strictly specific for L-His) [Savany 1982a]; L-histidine -> histamine + CO2 (structure-function relationship, molecular modeling, overview) [Okigami 2006]; L-histidine -> histamine + CO2 [Das 2008, Biran 2008, Fu 2008, Grandi 2008, Moya-Garcia 2008, Davenas 2008, Fukui 2008, Dev 2008, Otani 2008, Quagliotto 2008, Moya-Garcia 2011, Krusong 2011]
Cofactors in Rattus norvegicus: pyridoxal 5'-phosphate (after dialysis for 48 h against buffer containing 1 mM semicarbazide, about 50% loss of activity, full recovery by adding pyridoxal 5'-phosphate. Km: 0.001 mM) [Tran 1981]; pyridoxal 5'-phosphate (required) [Savany 1982a, Chudomelka 1990]; pyridoxal 5'-phosphate (tightly bound to the apoenzyme. Non-competitive inhibition at high concentrations) [Savany 1982a]; pyridoxal 5'-phosphate (Km for pyridoxal 5'-phosphate with soluble enzyme: 0.00243 mM. Km for pyridoxal 5'-phosphate with membrane-bound enzyme: 0.00296 mM. Km for pyridoxal 5'-phosphate with solubilized membrane-bound enzyme: 0.00286 mM) [Toledo 1988]; pyridoxal 5'-phosphate [Rodriguez-Caso 2003a, Rodriguez-Caso 2003b, Das 2008, Biran 2008, Grandi 2008, Moya-Garcia 2008, Davenas 2008, Dev 2008, Otani 2008, Quagliotto 2008, Moya-Garcia 2011]; pyridoxal 5'-phosphate (dependent on) [Fleming 2004b]; pyridoxal 5'-phosphate (dependent on, binding structure involving a Schiff base, overview) [Okigami 2006]
Metals and ions in Rattus norvegicus: Fe3+ (0.1 mM, enhances activity by 7-8%) [Savany 1982a]; Mn2+ (0.1 mM, enhances activity by 7-8%) [Savany 1982a]
Activators (+) in Rattus norvegicus: gastrin (increase of steady-state levels of 6 HDC isoforms) [Fleming 2003]; toluene 2,4-diisocyanate (toluene 2,4-diisocyanate provocation shows a significant up-regulation of histidine decarboxylase gene expression in rats, prolonged pre-treatment of Sho-seiryu-to significantly suppresses the mRNA level of HDC upregulated by toluene 2,4-diisocyanate) [Das 2008]; toluene 2,4-diisocyanate (toluene 2,4-diisocyanate provocation causes acute allergy-like behaviors along with significant up-regulation of HDC mRNA expression and increased HDC activity) [Dev 2008]
Inhibitors (-) in Rattus norvegicus: 5,5'-dithiobis(2-nitrobenzoate) [Tran 1981]; alpha-Fluoromethylhistidine (the (S)-isomer is a suicide substrate inhibitor, the (R)-isomer is an at least 10times less potent inhibitor) [Tran 1981]; Co(NO3)2 (slight) [Tran 1981]; HgCl2 [Tran 1981]; ZnCl2 [Tran 1981]; 2-Hydroxy-5-nitrobenzylbromide [Savany 1982a]; Co2+ (0.1 mM, 20% decrease of activity) [Savany 1982a]; Cu2+ (0.1 mM, strong inhibition) [Savany 1982a]; Cys [Savany 1982a]; dithiothreitol [Savany 1982a]; Hg2+ (0.1 mM, strong inhibition) [Savany 1982a]; histamine (at high concentrations) [Savany 1982a]; NEM [Savany 1982a]; Ni2+ (0.1 mM, 15% decrease of activity) [Savany 1982a]; p-hydroxymercuribenzoate [Savany 1982a]; pyridoxal 5'-phosphate (non-competitive inhibition with respect to His, at high concentrations) [Savany 1982a]; reduced glutathione [Savany 1982a]; Semicarbazide [Savany 1982a]; alpha-Fluoromethylhistidine [Chudomelka 1990, Skratt 1994]; CoCl2 [Chudomelka 1990]; NiCl2 [Chudomelka 1990]; epigallocatechin-3-gallate (antiproliferative and antangiogenic component of green tea, 0.1 mM, 67% and 57% inhibition of recombinant and native HDC, respectively) [Rodriguez-Caso 2003a]; (S)-alpha-fluoromethylhistidine (0.001 mM, complete inhibition) [Yamakami 2000]; alpha-Fluoromethylhistidine (irreversible inhibitor) [Fu 2008, Fukui 2008]; Lac-B (a mixture of freeze-dried Bifidobacterium infantis and Bifidobacterium longum) shows significant anti-allergic effect through suppression of both H1R and HDC gene expression followed by decrease in H1R, HDC protein level, and histamine content, oral administration of the Lac-B suspension significantly suppresses the toluene 2,4-diisocyanate-induced HDC mRNA up-regulation [Dev 2008]; epigallocatechin-3-gallate (direct inhibitory effect on both histidine decarboxylase and DOPA decarboxylase. Modeling of binding to the enzymes. The presence of epigallocatechin-3-gallate contiguous to the active site entrance leads to the movement of several residues in the active site. Epigallocatechin-3-gallate occludes the entrance channel to the enzyme active site and establishes new interactions with residues in the active site. These residues turn outward when the active site collapses. After docking of epigallocatechin-3-gallate, neither histidine nor the inhibitors histidine methyl ester and alpha-fluoromethyl histidine are able to bind to the enzyme) [Ruiz-Perez 2012]
KM in Rattus norvegicus: between pH 6 and pH 9 the Km-value for L-His declines from 1 mM to about 0.01 mM [Tran 1981]; 0.154 mM for L-His (enzyme form 1) [Savany 1982b]; 0.181 mM for L-His (enzyme form 2) [Savany 1982b]; 0.213 mM for L-His (enzyme form 3) [Savany 1982b]; 0.43 mM for L-His (membrane-bound enzyme) [Toledo 1988]; 0.46 mM for L-His (solublilized membrane-bound enzyme) [Toledo 1988]; 0.52 mM for L-His (soluble enzyme) [Toledo 1988]; 0.078 mM for L-His [Chudomelka 1990]
Specific activity in Rattus norvegicus: 0.00000014 µmol/min/mg (HDC activity in cultured brain microvascular endothelial cells) [Yamakami 2000]
Function in Rattus norvegicus: metabolism (L-histidine decarboxylase is the rate-limiting enzyme for histamine biosynthesis) [Hoffman 2016]; physiological function (L-histidine decarboxylase (HDC) is the enzyme responsible for histamine biosynthesis in tuberomammillary nucleus (TMN) neurons of the posterior hypothalamus, the rate-limiting enzyme for histamine biosynthesis might be upregulated during chronic rapid eye movement sleep deprivation (REM-SD) because histamine plays a major role in maintaining wakefulness. Upregulation of L-HDC within the tuberomammillary complex during chronic REM-SD is responsible for maintaining wakefulness. Chronic loss of sleep causes the rat to manifest a number of pathologies or syndromes) [Hoffman 2016]
Expression in Rattus norvegicus: up-regulated (rapid eye movement sleep deprivation (REM-SD) increases immunoreactive L-histidine decarboxylase by day 5, and it remains elevated in both dorsal and ventral aspects of the tuberomammillary complex) [Hoffman 2016]
Localisation in Rattus norvegicus: membrane [Toledo 1988]; soluble [Toledo 1988]
Source tissue in Rattus norvegicus: bone marrow [Aures 1971]; fetus [Aures 1971]; gastric mucosa [Aures 1971, Tran 1981, Savany 1982a, Savany 1982b]; liver (fetal) [Aures 1971, Taguchi 1984]; brain [Tran 1981, Toledo 1988, Chudomelka 1990, Skratt 1994, Hoffman 2016]; liver [Tran 1981]; aorta [Tippens 2004]; aortic smooth muscle [Tippens 2004]; enterochromaffin-like cell [Zhao 2004, Grandi 2008]; stomach (in enterochromaffin-like cell, not in G cells) [Zhao 2004]; brain (the enzyme is not expressed after ischemic infarct) [Biran 2008]; PC-12 cell [Fu 2008]; antral mucosa [Grandi 2008]; colon [Grandi 2008]; fundic mucosa [Grandi 2008]; gastrointestinal tract [Grandi 2008]; small intestine [Grandi 2008]; hepatoma cell line [Davenas 2008]; McA-RH7777 cell [Davenas 2008]; nasal mucosa [Dev 2008]; hypothalamus (tuberomammillary nucleus of the hypothalamus) [Otani 2008]; amygdala (the posterodorsal medial amygdala has high levels of histidine decarboxylase) [Quagliotto 2008]; cerebellum [Krusong 2011]; cerebral cortex [Krusong 2011]; corpus striatum (high levels of HDC protein are also found in the striatum) [Krusong 2011]; hippocampus [Krusong 2011]; hypothalamus (HDC mRNA is highly expressed in the posterior hypothalamus) [Krusong 2011]; hypothalamus [Hoffman 2016]; immunolocalization of histamine, with rabbit anti-L-histidine decarboxylase (HDC) antiserum, within the tuberomammillary nucleus is validated using carbodiimide. Rapid eye movement sleep deprivation (REM-SD) increases immunoreactive L-histidine decarboxylase by day 5, and it remains elevated in both dorsal and ventral aspects of the tuberomammillary complex [Hoffman 2016]; neuron (neurons of the tuberomammillary nucleus of the posterior hypothalamus) [Hoffman 2016]
Post-translational modification in Rattus norvegicus: proteolytic modification (74000 Da precursor is most probably processed to a carboxy truncated form of 53000-58000 Da) [Rodriguez-Caso 2003b]; proteolytic modification (post-translational processing of 74000 Da HDC is required for activity, carboxyl-terminal processing generates an active 55000 Da isoform and additional isoforms with molecular weights higher than 55000 Da) [Fleming 2003]; proteolytic modification (at least three isoforms with molecular masses of 74000 Da, 63000 Da and 53000 Da, the latter two forms derive from the 74000 Da form by carboxyl-terminal truncation, 63000 Da isoform is probably the active form) [Dartsch 1999]; proteolytic modification (C-terminal processing of the about 74 kDa full-length protein occurs naturally in vivo, with the production of multiple truncated isoforms. The 74 kDa full-length isoform is deficient in substrate binding, the C-terminally truncated isoforms with molecular masses between 70 kDa and 58 kDa have gradually increasing specific activities) [Fleming 2004b]; proteolytic modification (the protein is processed into major 63, 54 and 58/59 kDa doublet bands. Processing at the HDC SKD 501/502/503 site is likely to be caspase-dependent) [Fennell 2014]
Variants in Rattus norvegicus: DELTA517-656 (C-terminall truncated enzyme is fully active) [Fleming 2004a]; DELTA517-656/C104S (activity is significantly decreased relative to wild-type enzyme) [Fleming 2004a]; DELTA517-656/C115S (activity is significantly decreased relative to wild-type enzyme) [Fleming 2004a]; DELTA517-656/C254S (activity is significantly decreased relative to wild-type enzyme) [Fleming 2004a]; DELTA517-656/C316S (activity is significantly decreased relative to wild-type enzyme) [Fleming 2004a]; DELTA517-656/D276G (no activity detectable) [Fleming 2004a]; DELTA517-656/H197G (activity is 11.8fold lower than wild-type activity) [Fleming 2004a]; DELTA517-656/K308G (no activity detectable) [Fleming 2004a]; DELTA517-656/Q343G344ins (no activity detectable) [Fleming 2004a]; DELTA517-656/Q343ins (activity is 2.3fold lower than wild-type activity) [Fleming 2004a]; DELTA517-656/S307G (activity is 13.4fold lower than wild-type activity) [Fleming 2004a]; D271E (mutant conserves 2% of the wild type HDC activity) [Moya-Garcia 2008]; H197G (mutant retains 10% of the wild type HDC activity) [Moya-Garcia 2008]; C316V (the mutant shows 34% activity compared to the wild type enzyme) [Moya-Garcia 2011]; D315N (no enzymatic activity) [Moya-Garcia 2011]; D315V (no enzymatic activity) [Moya-Garcia 2011]; D543A/D544A (mutation in conserved di-aspartate motif. Mutation does not lead to a loss in levels of any of the processed isoforms) [Fennell 2014]; DD519A/D520A (mutation in conserved di-aspartate motif. Mutation does not lead to a loss in levels of any of the processed isoforms) [Fennell 2014]
Subunits in Rattus norvegicus: dimer (1 * 145000, alpha, + 1 * 66000, beta, SDS-PAGE) [Tran 1981]; dimer (2 * 54000, SDS-PAGE) [Taguchi 1984]; dimer (2 * 53000-58000, SDS-PAGE, the exact sequence of each monomer is not known) [Rodriguez-Caso 2003b]; five HDC isoforms of 63000 Da, 54000 Da, 48000 Da, 40000 Da and 36000 Da, that derive from the 74000 Da full-length primary translation isoform [Fleming 2003]; x * 55000, SDS-PAGE [Tippens 2004]; structure-function relationship, molecular modeling, overview [Okigami 2006]; homodimer [Moya-Garcia 2011]; x * 54000, processed HDC protein, SDS-PAGE [Krusong 2011]
Molecular weight in Rattus norvegicus: 66000 Da (1 * 145000, alpha, + 1 * 66000, beta, SDS-PAGE) [Tran 1981]; 145000 Da (1 * 145000, alpha, + 1 * 66000, beta, SDS-PAGE) [Tran 1981]; 210000 Da (gel filtration) [Tran 1981]; 95000 Da (enzyme form 1, 2 and 3, gel filtration) [Savany 1982b]; 54000 Da (2 * 54000, SDS-PAGE) [Taguchi 1984]; 110000 Da (gel filtration) [Taguchi 1984]; 55000 Da (x * 55000, SDS-PAGE) [Tippens 2004]; 54000 Da (x * 54000, processed HDC protein, SDS-PAGE) [Krusong 2011]
pH optimum in Rattus norvegicus: 6.8 [Tran 1981, Savany 1982b]; 6.6 [Savany 1982a]; 6.5 (soluble and membrane-associated enzyme) [Toledo 1988]; 7.2-8 [Chudomelka 1990]
pH range in Rattus norvegicus: 5.5-8 (pH 5.5: about 35% of maximal activity, pH 8.0: about 10% of maximal activity, membrane-bound enzyme) [Toledo 1988]; 5.5-8 (pH 5.5: about 50% of maximal activity, pH 8.0: about 40% of maximal activity, soluble enzyme) [Toledo 1988]; 7-9 (about 45% of maximal activity at pH 7.0 and at pH 9.0) [Chudomelka 1990]
Temperature optimum in Rattus norvegicus: 56 °C [Savany 1982a]; 45 °C [Chudomelka 1990]
Temperature range in Rattus norvegicus: 47-60 °C (47°C: about 50% of maximal activity, 60°C: about 75% of maximal activity, no activity detectable at 65°C) [Savany 1982a]
Thermal stability in Rattus norvegicus: 45 °C (stable for at least 30 min, without pyridoxal 5'-phosphate) [Savany 1982a]; 50 °C (40% loss of activity after 30 min, 5fold increase of half-life in presence of saturating concentrations of pyridoxal 5'-phosphate) [Savany 1982a]; 55 °C (50% loss of activity in 13 min, 5fold increase of half-life in presence of saturating concentrations of pyridoxal 5'-phosphate) [Savany 1982a]; 57 °C (50% loss of activity in 4 min, 5fold increase of half-life in presence of saturating concentrations of pyridoxal 5'-phosphate) [Savany 1982a]; 60 °C (50% loss of activity in 2 min, 5fold increase of half-life in presence of saturating concentrations of pyridoxal 5'-phosphate) [Savany 1982a]; 64 °C (50% loss of activity in 30 s, 5fold increase of half-life in presence of saturating concentrations of pyridoxal 5'-phosphate) [Savany 1982a]; 55 °C (denaturation of enzyme activity) [Chudomelka 1990]
Stability in Rattus norvegicus: after dialysis for 48 h against buffer containing 1 mM semicarbazide, about 50% loss of activity, full recovery by adding pyridoxal 5'-phosphate [Tran 1981]
Storage in Rattus norvegicus: -70°C, no loss of activity for at least 6 months [Tran 1981]; 4°C, stable for about 1 week [Tran 1981]; -20°C, 50 mM potassium phosphate buffer, pH 6.8, 0.01 mM pyridoxal 5'-phosphate, enzyme form 1 and 2 are stable for at least 6 weeks, activity of enzyme form 3 declines steadily [Savany 1982b]; -70°C, 94% of the original activity in the fresh preparation [Chudomelka 1990]
Crystal structure in Rattus norvegicus: modeling of complex with inhibitor epigallocatechin-3-gallate. The presence of epigallocatechin-3-gallate contiguous to the active site entrance leads to the movement of several residues in the active site. Epigallocatechin-3-gallate occludes the entrance channel to the enzyme active site and establishes new interactions with residues in the active site. These residues turn outward when the active site collapses [Ruiz-Perez 2012]
Cloning in Rattus norvegicus: cDNA expression in AGS-B cells [Colucci 2001]; expression in Escherichia coli [Rodriguez-Caso 2003a]; cDNA encoding for residues 1-512 of HDC [Rodriguez-Caso 2003b]; expression in COS-7 cells [Fleming 2003]; expression of cDNA in COS-7 cells [Fleming 2003]; mutant enzymes expressed in Escherichia coli [Fleming 2004a]; DNA and amino acid sequence analysis and comparison, intron-exon relationships, phylogenetic analysis, overview [Okigami 2006]; expression in COS7 cell [Fennell 2014]
Purification in Rattus norvegicus: partial, 3 enzyme forms: 1, 2 and 3 [Savany 1982b]; partial [Chudomelka 1990]; recombinant HDC [Rodriguez-Caso 2003a, Rodriguez-Caso 2003b]; recombinant protein [Fleming 2004a]; recombinant His-tagged enzyme [Fleming 2004b]; phenyl-Sepharose column chromatography, DEAE column chromatography, and hydroxyapatite column chromatography [Moya-Garcia 2011]
Application in Rattus norvegicus: medicine (suppression of histamine signaling by inhibition of HDC may be a novel target of probiotics in preventing allergic diseases) [Dev 2008]
Names used in Rattus norvegicus: HDC [Rodriguez-Caso 2003a, Rodriguez-Caso 2003b, Yamakami 2000, Fleming 2003, Zhao 2003, Dartsch 1999, Okigami 2006, Das 2008, Grandi 2008, Moya-Garcia 2008, Davenas 2008, Dev 2008, Quagliotto 2008, Moya-Garcia 2011, Krusong 2011, Hoffman 2016]; L-Histidine decarboxylase [Davenas 2008, Hoffman 2016]

References:
[Aures 1971] Aures, D.; Hakanson, R. Histidine decarboxylase (mammalian) (1971), Methods Enzymol., 17B, 667-677.
[Tran 1981] Tran, V.T.; Snyder, S.H. Histidine decarboxylase. Purification from fetal rat liver, immunologic properties, and histochemical localization in brain and stomach (1981), J. Biol. Chem., 256, 680-686.
[Savany 1982a] Savany, A.; Cronenberger, L. Properties of histidine decarboxylase from rat gastric mucosa (1982), Eur. J. Biochem., 123, 593-599.
[Savany 1982b] Savany, A.; Cronenberger, L. Isolation and properties of multiple forms of histidine decarboxylase from rat gastric mucosa (1982), Biochem. J., 205, 405-412.
[Taguchi 1984] Taguchi, Y.; Watanabe, T.; Kubota, H.; Hayashi, H.; Wada, H. Purification of histidine decarboxylase from the liver of fetal rats and its immunochemical and immunohistochemical characterization (1984), J. Biol. Chem., 259, 5214-5221.
[Toledo 1988] Toledo, A.; Sabria, J.; Rodriguez, R.; Brandner, R.; Rodriguez, J.; Palacios, J.M.; Blanco, I. Properties and ontogenic development of membrane-bound histidine decarboxylase from rat brain (1988), J. Neurochem., 51, 1400-1406.
[Chudomelka 1990] Chudomelka, P.J.; Ramaley, R.F.; Murrin, L.C. Histidine decarboxylase from rat and rabbit brain: partial purification and characterization (1990), Neurochem. Res., 15, 17-24.
[Skratt 1994] Skratt, J.J.; Hough, L.B.; Nalwalk, J.W.; Barke, K.E. alpha-Fluoromethylhistidine-induced inhibition of brain histidine decarboxylase (1994), Biochem. Pharmacol., 47, 397-402.
[Colucci 2001] Colucci, R.; Fleming, J.V.; Xavier, R.; Wang, T.C. L-Histidine decarboxylase decreases its own transcription through downregulation of ERK activity (2001), Am. J. Physiol., 281, G1081-G1091.
[Rodriguez-Caso 2003a] Rodriguez-Caso, C.; Rodriguez-Agudo, D.; Sanchez-Jimenez, F.; Medina, M.A. Green tea epigallocatechin-3-gallate is an inhibitor of mammalian histidine decarboxylase (2003), Cell. Mol. Life Sci., 60, 1760-1763.
[Rodriguez-Caso 2003b] Rodriguez-Caso, C.; Rodriguez-Agudo, D.; Moya-Garcia, A.A.; Fajardo, I.; Medina, M.A.; Subramaniam, V.; Sanchez-Jimenez, F. Local changes in the catalytic site of mammalian histidine decarboxylase can affect its global conformation and stability (2003), Eur. J. Biochem., 270, 4376-4387.
[Yamakami 2000] Yamakami, J.; Sakurai, E.; Kuramasu, A.; Yanai, K.; Watanabe, T.; Tanaka, Y. L-Histidine decarboxylase protein and activity in rat brain microvascular endothelial cells (2000), Inflamm. Res., 49, 231-235.
[Fleming 2003] Fleming, J.V.; Wang, T.C. The production of 53-55-kDa isoforms is not required for rat L-histidine decarboxylase dctivity (2003), J. Biol. Chem., 278, 686-694.
[Zhao 2003] Zhao, C.M.; Chen, D.; Yamada, H.; Dornonville de la Cour, C.; Lindstrom, E.; Persson, L.; Hakanson, R. Rat stomach ECL cells: mode of activation of histidine decarboxylase (2003), Regul. Pept., 114, 21-27.
[Dartsch 1999] Dartsch, C.; Chen, D.; Hakanson, R.; Persson, L. Histidine decarboxylase in rat stomach ECL cells: relationship between enzyme activity and different molecular forms (1999), Regul. Pept., 81, 41-48.
[Fleming 2004a] Fleming, J.V.; Sanchez-Jimenez, F.; Moya-Garcia, A.A.; Langlois, M.R.; Wang, T.C. Mapping of catalytically important residues in the rat L-histidine decarboxylase enzyme using bioinformatic and site-directed mutagenesis approaches (2004), Biochem. J., 379, 253-261.
[Fleming 2004b] Fleming, J.V.; Fajardo, I.; Langlois, M.R.; Sanchez-Jimenez, F.; Wang, T.C. The C-terminus of rat L-histidine decarboxylase specifically inhibits enzymic activity and disrupts pyridoxal phosphate-dependent interactions with L-histidine substrate analogues (2004), Biochem. J., 381, 769-778.
[Tippens 2004] Tippens, A.S.; Davis, S.V.; Hayes, J.R.; Bryda, E.C.; Green, T.L.; Gruetter, C.A. Detection of histidine decarboxylase in rat aorta and cultured rat aortic smooth muscle cells (2004), Inflamm. Res., 53, 390-395.
[Zhao 2004] Zhao, C.M.; Chen, D.; Dornonville de la Cour, C.; Lindqvist, A.; Persson, L.; Hakanson, R. Histamine and histidine decarboxylase are hallmark features of ECL cells but not G cells in rat stomach (2004), Regul. Pept., 118, 61-66.
[Okigami 2006] Okigami, H.; Ueno, H. Bioinformatic study on histidine decarboxylase (2006), J. Biol. Macromol., 6, 11-27.
[Das 2008] Das, A.K.; Mizuguchi, H.; Kodama, M.; Dev, S.; Umehara, H.; Kitamura, Y.; Matsushita, C.; Takeda, N.; Fukui, H. Sho-seiryu-to suppresses histamine signaling at the transcriptional level in TDI-sensitized nasal allergy model rats (2008), Allergol. Int., 58, 81-88.
[Biran 2008] Biran, V.; Cochois, V.; Karroubi, A.; Arrang, J.M.; Charriaut-Marlangue, C.; Heron, A. Stroke induces histamine accumulation and mast cell degranulation in the neonatal rat brain (2008), Brain Pathol., 18, 1-9.
[Fu 2008] Fu, Q.; Dai, H.; Hu, W.; Fan, Y.; Shen, Y.; Zhang, W.; Chen, Z. Carnosine protects against Abeta 42-induced neurotoxicity in differentiated rat PC12 cells (2008), Cell. Mol. Neurobiol., 28, 307-316.
[Grandi 2008] Grandi, D.; Shenton, F.C.; Chazot, P.L.; Morini, G. Immunolocalization of histamine H3 receptors on endocrine cells in the rat gastrointestinal tract (2008), Histol. Histopathol., 23, 789-798.
[Moya-Garcia 2008] Moya-Garcia, A.A.; Ruiz-Pernia, J.; Marti, S.; Sanchez-Jimenez, F.; Tunon, I. Analysis of the decarboxylation step in mammalian histidine decarboxylase. A computational study (2008), J. Biol. Chem., 283, 12393-12401.
[Davenas 2008] Davenas, E.; Rouleau, A.; Morisset, S.; Arrang, J.M. Autoregulation of McA-RH7777 hepatoma cell proliferation by histamine H3 receptors (2008), J. Pharmacol. Exp. Ther., 326, 406-413.
[Fukui 2008] Fukui, H. Progress in allergy signal research on mast cells: up-regulation of histamine signal-related gene expression in allergy model rats (2008), J. Pharmacol. Sci., 106, 325-331.
[Dev 2008] Dev, S.; Mizuguchi, H.; Das, A.K.; Matsushita, C.; Maeyama, K.; Umehara, H.; Ohtoshi, T.; Kojima, J.; Nishida, K.; Takahashi, K.; Fukui, H. Suppression of histamine signaling by probiotic Lac-B: a possible mechanism of its anti-allergic effect (2008), J. Pharmacol. Sci., 107, 159-166.
[Otani 2008] Otani, H.; Okumura, A.; Nagai, K.; Okumura, N. Colocalization of a carnosine-splitting enzyme, tissue carnosinase (CN2)/cytosolic non-specific dipeptidase 2 (CNDP2), with histidine decarboxylase in the tuberomammillary nucleus of the hypothalamus (2008), Neurosci. Lett., 445, 166-169.
[Quagliotto 2008] Quagliotto, E.; Neckel, H.; Riveiro, D.F.; Casali, K.R.; Mostarda, C.; Irigoyen, M.C.; DallAgo, P.; Rasia-Filho, A.A. Histamine in the posterodorsal medial amygdala modulates cardiovascular reflex responses in awake rats (2008), Neuroscience, 157, 709-719.
[Moya-Garcia 2011] Moya-Garcia, A.; Rodriguez-Agudo, D.; Hayashi, H.; Medina, M.; Urdiales, J.; Sanchez-Jimenez, F. Analysis of mammalian histidine decarboxylase dimerization interface reveals an electrostatic hotspot important for catalytic site topology and function (2011), J. Chem. Theory Comput., 7, 1935-1942.
[Krusong 2011] Krusong, K.; Ercan-Sencicek, A.G.; Xu, M.; Ohtsu, H.; Anderson, G.M.; State, M.W.; Pittenger, C. High levels of histidine decarboxylase in the striatum of mice and rats (2011), Neurosci. Lett., 495, 110-114.
[Fennell 2014] Fennell, L.M.; Fleming, J.V. Differential processing of mammalian L-histidine decarboxylase enzymes (2014), Biochem. Biophys. Res. Commun., 445, 304-309.
[Ruiz-Perez 2012] Ruiz-Perez, M.V.; Pino-Angeles, A.; Medina, M.A.; Sanchez-Jimenez, F.; Moya-Garcia, A.A. Structural perspective on the direct inhibition mechanism of EGCG on mammalian histidine decarboxylase and DOPA decarboxylase (2012), J. Chem. Inf. Model., 52, 113-119.
[Hoffman 2016] Hoffman, G.E.; Koban, M. Hypothalamic L-histidine decarboxylase is up-regulated during chronic REM sleep deprivation of rats (2016), PLoS ONE, 11, e0152252 .